# Hemicellulase Drug Metabolism (SMP0130004)

Organism: Homo sapiens
Category: Metabolite Pathway / Metabolic

## Compounds and other labels in the diagram
Amino acids; Protein